BioModels MODEL2021747594: Ma2007_HumanMetabol_wEnergy (part 1 of 13)

Publication: PMID 17882155


Species
- H2O: symbol C00001
- ATP: symbol C00002
- NAD+: symbol C00003
- NADH: symbol C00004
- NADPH: symbol C00005
- NADP+: symbol C00006
- Oxygen: symbol C00007
- ADP: symbol C00008
- Orthophosphate: symbol C00009
- CoA: symbol C00010
- CO2: symbol C00011
- Peptide: symbol C00012
- Pyrophosphate: symbol C00013
- NH3: symbol C00014
- UDP: symbol C00015
- FAD: symbol C00016
- Protein: symbol C00017
- Pyridoxal phosphate: symbol C00018
- S-Adenosyl-L-methionine: symbol C00019
- AMP: symbol C00020
- S-Adenosyl-L-homocysteine: symbol C00021
- Pyruvate: symbol C00022
- iron: symbol C00023
- Acetyl-CoA: symbol C00024
- L-Glutamate: symbol C00025
- 2-Oxoglutarate: symbol C00026
- H2O2: symbol C00027
- Acceptor: symbol C00028
- UDPglucose: symbol C00029
- Reduced acceptor: symbol C00030
- D-Glucose: symbol C00031
- Heme: symbol C00032
- Acetate: symbol C00033
- GDP: symbol C00035
- Oxaloacetate: symbol C00036
- Glycine: symbol C00037
- DNA: symbol C00039
- Acyl-CoA: symbol C00040
- L-Alanine: symbol C00041
- Succinate: symbol C00042
- UDP-N-acetyl-D-glucosamine: symbol C00043
- GTP: symbol C00044
- RNA: symbol C00046
- L-Lysine: symbol C00047
- Glyoxylate: symbol C00048
- L-Aspartate: symbol C00049
- Glutathione: symbol C00051
- UDP-D-galactose: symbol C00052
- 3'-Phosphoadenylyl sulfate: symbol C00053
- Adenosine 3',5'-bisphosphate: symbol C00054
- CMP: symbol C00055
- Formate: symbol C00058
- Sulfate: symbol C00059
- Carboxylate: symbol C00060
- FMN: symbol C00061
- L-Arginine: symbol C00062
- CTP: symbol C00063
- L-Glutamine: symbol C00064
- L-Serine: symbol C00065
- tRNA: symbol C00066
- Formaldehyde: symbol C00067
- Thiamin diphosphate: symbol C00068
- Alcohol: symbol C00069
- Aldehyde: symbol C00071
- Ascorbate: symbol C00072
- L-Methionine: symbol C00073
- Phosphoenolpyruvate: symbol C00074
- UTP: symbol C00075
- L-Ornithine: symbol C00077
- L-Tryptophan: symbol C00078
- L-Phenylalanine: symbol C00079
- H+: symbol C00080
- ITP: symbol C00081
- L-Tyrosine: symbol C00082
- Malonyl-CoA: symbol C00083
- Acetaldehyde: symbol C00084
- D-Fructose 6-phosphate: symbol C00085
- Urea: symbol C00086
- Nitrite: symbol C00088
- Sucrose: symbol C00089
- Succinyl-CoA: symbol C00091
- D-Glucose 6-phosphate: symbol C00092
- sn-Glycerol 3-phosphate: symbol C00093
- Sulfite: symbol C00094
- D-Fructose: symbol C00095
- GDPmannose: symbol C00096
- L-Cysteine: symbol C00097
- beta-Alanine: symbol C00099
- Propanoyl-CoA: symbol C00100
- Tetrahydrofolate: symbol C00101
- D-Glucose 1-phosphate: symbol C00103
- IDP: symbol C00104
- UMP: symbol C00105
- Uracil: symbol C00106
- Dipeptide: symbol C00107
- Anthranilate: symbol C00108
- 2-Oxobutanoate: symbol C00109
- Dolichyl phosphate: symbol C00110
- Glycerone phosphate: symbol C00111
- CDP: symbol C00112
- Choline: symbol C00114
- Glycerol: symbol C00116
- D-Ribose 5-phosphate: symbol C00117
- (2R)-2-Hydroxy-3-(phosphonooxy)-propanal: symbol C00118
- 5-Phospho-alpha-D-ribose 1-diphosphate: symbol C00119
- Biotin: symbol C00120
- D-Ribose: symbol C00121
- Fumarate: symbol C00122
- L-Leucine: symbol C00123
- D-Galactose: symbol C00124
- Ferricytochrome c: symbol C00125
- Ferrocytochrome c: symbol C00126
- Oxidized glutathione: symbol C00127
- CMP-N-acetylneuraminate: symbol C00128
- Isopentenyl diphosphate: symbol C00129
- IMP: symbol C00130
- dATP: symbol C00131
- Methanol: symbol C00132
- D-Alanine: symbol C00133
- Putrescine: symbol C00134
- L-Histidine: symbol C00135
- Butanoyl-CoA: symbol C00136
- myo-Inositol: symbol C00137
- Reduced ferredoxin: symbol C00138
- Oxidized ferredoxin: symbol C00139
- N-Acetyl-D-glucosamine: symbol C00140
- 3-Methyl-2-oxobutanoic acid: symbol C00141
- 5,10-Methylenetetrahydrofolate: symbol C00143
- GMP: symbol C00144
- Thiol: symbol C00145
- Phenol: symbol C00146
- Adenine: symbol C00147
- L-Proline: symbol C00148
- (S)-Malate: symbol C00149
- L-Amino acid: symbol C00151
- L-Asparagine: symbol C00152
- Nicotinamide: symbol C00153
- Palmitoyl-CoA: symbol C00154
- L-Homocysteine: symbol C00155
- Phosphatidylcholine: symbol C00157
- Citrate: symbol C00158
- D-Mannose: symbol C00159
- Glycolate: symbol C00160
- Fatty acid: symbol C00162
- Propanoate: symbol C00163
- Acetoacetate: symbol C00164
- Diacylglycerol: symbol C00165
- Phenylpyruvate: symbol C00166
- UDPglucuronate: symbol C00167
- Hydroxypyruvate: symbol C00168
- Carbamoyl phosphate: symbol C00169
- 5'-Methylthioadenosine: symbol C00170
- Acyl-[acyl-carrier protein]: symbol C00173
- Acid: symbol C00174
- Cyanide: symbol C00177
- Thymine: symbol C00178
- Agmatine: symbol C00179
- Benzoate: symbol C00180
- D-Xylose: symbol C00181
- L-Valine: symbol C00183
- Glycerone: symbol C00184
- Cellobiose: symbol C00185
- (S)-Lactate: symbol C00186
- Cholesterol: symbol C00187
- L-Threonine: symbol C00188
- Ethanolamine: symbol C00189
- UDP-D-xylose: symbol C00190
- D-Glucuronate: symbol C00191
- Cobamide coenzyme: symbol C00194
- N-Acylsphingosine: symbol C00195
- 3-Phospho-D-glycerate: symbol C00197
- D-Glucono-1,5-lactone: symbol C00198
- D-Ribulose 5-phosphate: symbol C00199
- Nucleoside triphosphate: symbol C00201
- UDP-N-acetyl-D-galactosamine: symbol C00203
- dADP: symbol C00206
- Maltose: symbol C00208
- Oxalate: symbol C00209
- Adenosine: symbol C00212
- Sarcosine: symbol C00213
- Thymidine: symbol C00214
- Nucleotide: symbol C00215
- D-Glutamate: symbol C00217
- Methylamine: symbol C00218
- Arachidonate: symbol C00219
- beta-D-Glucose: symbol C00221
- 3-Oxopropanoate: symbol C00222
- Adenylylsulfate: symbol C00224
- Primary alcohol: symbol C00226
- Acetyl phosphate: symbol C00227
- Acyl-carrier protein: symbol C00229
- D-Xylulose 5-phosphate: symbol C00231
- Succinate semialdehyde: symbol C00232
- 4-Methyl-2-oxopentanoate: symbol C00233
- 10-Formyltetrahydrofolate: symbol C00234
- Dimethylallyl diphosphate: symbol C00235
- 3-Phospho-D-glyceroyl phosphate: symbol C00236
- CO: symbol C00237
- dCMP: symbol C00239
- Guanine: symbol C00242
- Lactose: symbol C00243
- Taurine: symbol C00245
- Butanoic acid: symbol C00246
- L-Sorbose: symbol C00247
- Lipoamide: symbol C00248
- Hexadecanoic acid: symbol C00249
- Pyridoxal: symbol C00250
- Isomaltose: symbol C00252
- Nicotinate: symbol C00253
- Riboflavin: symbol C00255
- (R)-Lactate: symbol C00256
- D-Gluconic acid: symbol C00257
- D-Glycerate: symbol C00258
- L-Arabinose: symbol C00259
- Hypoxanthine: symbol C00262
- 3-Oxoacyl-CoA: symbol C00264
- Glycolaldehyde: symbol C00266
- alpha-D-Glucose: symbol C00267
- Dihydrobiopterin: symbol C00268
- CDPdiacylglycerol: symbol C00269
- N-Acetylneuraminate: symbol C00270
- Tetrahydrobiopterin: symbol C00272
- D-Mannose 6-phosphate: symbol C00275
- (1,4-alpha-D-Glucosyl)n: symbol C00277
- D-Erythrose 4-phosphate: symbol C00279
- Androst-4-ene-3,17-dione: symbol C00280
- Sedoheptulose 7-phosphate: symbol C00281
- Hydrogen: symbol C00282
- Hydrogen sulfide: symbol C00283
- dGTP: symbol C00286
- HCO3-: symbol C00288
- Aniline: symbol C00292
- Glucose: symbol C00293
- Inosine: symbol C00294
- Orotate: symbol C00295
- Sulfide: symbol C00297
- Uridine: symbol C00299
- Creatine: symbol C00300
- ADPribose: symbol C00301
- Glutamate: symbol C00302
- CDPcholine: symbol C00307
- D-Ribulose: symbol C00309
- D-Xylulose: symbol C00310
- Isocitrate: symbol C00311
- L-Xylulose: symbol C00312
- Pyridoxine: symbol C00314
- Spermidine: symbol C00315
- L-Carnitine: symbol C00318
- Sphingosine: symbol C00319
- Thiosulfate: symbol C00320
- 2-Oxoadipate: symbol C00322
- GDP-L-fucose: symbol C00325
- L-Citrulline: symbol C00327
- L-Kynurenine: symbol C00328
- D-Glucosamine: symbol C00329
- Deoxyguanosine: symbol C00330
- Indolepyruvate: symbol C00331
- Acetoacetyl-CoA: symbol C00332
- 4-Aminobutanoate: symbol C00334
- (S)-Dihydroorotate: symbol C00337
- Lipopolysaccharide: symbol C00338
- Long-chain alcohol: symbol C00339
- Geranyl diphosphate: symbol C00341
- Thioredoxin: symbol C00342
- Oxidized thioredoxin: symbol C00343
- Phosphatidylglycerol: symbol C00344
- 6-Phospho-D-gluconate: symbol C00345
- Ethanolamine phosphate: symbol C00346
- Long-chain carboxylate: symbol C00347
- 2-Methyl-3-oxopropanoate: symbol C00349
- Phosphatidylethanolamine: symbol C00350
- D-Glucosamine 6-phosphate: symbol C00352
- Geranylgeranyl diphosphate: symbol C00353
- D-Fructose 1,6-bisphosphate: symbol C00354
- 3,4-Dihydroxy-L-phenylalanine: symbol C00355
- (S)-3-Hydroxy-3-methylglutaryl-CoA: symbol C00356
- N-Acetyl-D-glucosamine 6-phosphate: symbol C00357
- dAMP: symbol C00360
- dGDP: symbol C00361
- dGMP: symbol C00362
- dTDP: symbol C00363
- dTMP: symbol C00364
- dUMP: symbol C00365
- Urate: symbol C00366
- Starch: symbol C00369
- Sterol: symbol C00370
- Heparin: symbol C00374
- Retinal: symbol C00376
- Thiamin: symbol C00378
- Xylitol: symbol C00379
- Dolichol: symbol C00381
- Xanthine: symbol C00385
- Carnosine: symbol C00386
- Guanosine: symbol C00387
- 1H-Imidazole-4-ethanamine: symbol C00388
- Ubiquinol: symbol C00390
- Tryptamine: symbol C00398
- Ubiquinone: symbol C00399
- Chondroitin: symbol C00401
- D-Aspartate: symbol C00402
- L-Isoleucine: symbol C00407
- L-Pipecolate: symbol C00408
- Methanethiol: symbol C00409
- Progesterone: symbol C00410
- Stearoyl-CoA: symbol C00412
- Dihydrofolate: symbol C00415
- Phosphatidate: symbol C00416
- cis-Aconitate: symbol C00417
- (R)-Mevalonate: symbol C00418
- Polynucleotide: symbol C00419
- Triacylglycerol: symbol C00422
- Dehydroascorbate: symbol C00425
- Dermatan sulfate: symbol C00426
- Prostaglandin H2: symbol C00427
- 5,6-Dihydrouracil: symbol C00429
- 5-Aminolevulinate: symbol C00430
- 5-Aminopentanoate: symbol C00431
- N-Acetylornithine: symbol C00437
- N-Carbamoyl-L-aspartate: symbol C00438
- N-Formimino-L-glutamate: symbol C00439
- 5-Methyltetrahydrofolate: symbol C00440
- L-Aspartate 4-semialdehyde: symbol C00441
- alpha-D-Ribose 1-phosphate: symbol C00442
- 5,10-Methenyltetrahydrofolate: symbol C00445
- alpha-D-Galactose 1-phosphate: symbol C00446
- Sedoheptulose 1,7-bisphosphate: symbol C00447
- trans,trans-Farnesyl diphosphate: symbol C00448
- N6-(L-1,3-Dicarboxypropyl)-L-lysine: symbol C00449
- 2,3,4,5-Tetrahydropyridine-2-carboxylate: symbol C00450
- Nicotinamide D-ribonucleotide: symbol C00455
- dCTP: symbol C00458
- dTTP: symbol C00459
- dUTP: symbol C00460
- Chitin: symbol C00461
- Estrone: symbol C00468
- Ethanol: symbol C00469
- Quinone: symbol C00472
- Retinol: symbol C00473
- Cytidine: symbol C00475
- Propanal: symbol C00479
- Tyramine: symbol C00483
- Bilirubin: symbol C00486
- Carnitine: symbol C00487
- Itaconate: symbol C00490
- L-Cystine: symbol C00491
- Raffinose: symbol C00492
- Ubiquitin: symbol C00496
- Allantoate: symbol C00499
- Biliverdin: symbol C00500
- Erythritol: symbol C00503
- Folate: symbol C00504
- L-Cysteate: symbol C00506
- L-Ribulose: symbol C00508
- Oleoyl-CoA: symbol C00510
- Propenoate: symbol C00511
- S-Benzoate coenzyme A: symbol C00512
- D-Ornithine: symbol C00515
- Hexadecanal: symbol C00517
- Hyaluronate: symbol C00518
- Hypotaurine: symbol C00519
- (-)-Limonene: symbol C00521
- Androsterone: symbol C00523
- Cytochrome C: symbol C00524
- Deoxyuridine: symbol C00526
- Glutaryl-CoA: symbol C00527
- Hydroquinone: symbol C00530
- Itaconyl-CoA: symbol C00531
- L-Arabitol: symbol C00532
- Nitric oxide: symbol C00533
- Pyridoxamine: symbol C00534
- Testosterone: symbol C00535
- Triphosphate: symbol C00536
- Cob(II)alamin: symbol C00541
- Cystathionine: symbol C00542
- Dimethylamine: symbol C00543
- Homogentisate: symbol C00544
- Methylglyoxal: symbol C00546
- L-Noradrenaline: symbol C00547
- Sphingomyelin: symbol C00550
- 4-Aminobutanal: symbol C00555
- Deoxyadenosine: symbol C00559
- Phosphoprotein: symbol C00562
- CDPethanolamine: symbol C00570
- Keratan sulfate: symbol C00573
- 3',5'-Cyclic AMP: symbol C00575
- Betaine aldehyde: symbol C00576
- D-Glyceraldehyde: symbol C00577
- Dihydrolipoamide: symbol C00579
- Guanidinoacetate: symbol C00581
- Propane-1,2-diol: symbol C00583
- Prostaglandin E2: symbol C00584
- Protein tyrosine: symbol C00585
- Choline phosphate: symbol C00588
- Coniferyl alcohol: symbol C00590
- Phenylacetaldehyde: symbol C00601
- (-)-Ureidoglycolate: symbol C00603
- 2,3-Dehydroacyl-CoA: symbol C00605
- 3-Sulfino-L-alanine: symbol C00606
- N-Acetyllactosamine: symbol C00611
- N1-Acetylspermidine: symbol C00612
- Peptidyl-L-arginine: symbol C00613
- D-Ribose 1-phosphate: symbol C00620
- Dolichyl diphosphate: symbol C00621
- N-Acetyl-L-glutamate: symbol C00624
- Pyridoxine phosphate: symbol C00627
- 2,5-Dihydroxybenzoate: symbol C00628
- 2-Methylpropanoyl-CoA: symbol C00630
- 2-Phospho-D-glycerate: symbol C00631
- 3-Hydroxyanthranilate: symbol C00632
- Chondroitin 4-sulfate: symbol C00634
- Chondroitin 6-sulfate: symbol C00635
- D-Mannose 1-phosphate: symbol C00636
- Indole-3-acetaldehyde: symbol C00637
- Long-chain fatty acid: symbol C00638
- Prostaglandin F2alpha: symbol C00639
- (3S)-3-Hydroxyacyl-CoA: symbol C00640
- 1,2-Diacyl-sn-glycerol: symbol C00641
- 4-Hydroxyphenylacetate: symbol C00642
- 5-Hydroxy-L-tryptophan: symbol C00643
- N-Acetyl-D-mannosamine: symbol C00645
- Pyridoxamine phosphate: symbol C00647
- Xanthosine 5'-phosphate: symbol C00655
- trans-2,3-Dehydroacyl-CoA: symbol C00658
- Reduced adrenal ferredoxin: symbol C00662
- 5-Formiminotetrahydrofolate: symbol C00664
- D-Fructose 2,6-bisphosphate: symbol C00665
- Oxidized adrenal ferredoxin: symbol C00667
- alpha-D-Glucose 6-phosphate: symbol C00668
- gamma-L-Glutamyl-L-cysteine: symbol C00669
- sn-glycero-3-Phosphocholine: symbol C00670
- (S)-3-Methyl-2-oxopentanoic acid: symbol C00671
- 2-Deoxy-D-ribose 1-phosphate: symbol C00672
- 2-Deoxy-D-ribose 5-phosphate: symbol C00673
- 5alpha-Androstane-3,17-dione: symbol C00674
- Deoxynucleoside triphosphate: symbol C00677
- 1-Acyl-sn-glycerol 3-phosphate: symbol C00681
- (S)-2-Methyl-3-oxopropanoyl-CoA: symbol C00683
- 3-Oxoacyl-[acyl-carrier protein]: symbol C00685
- N-Acyl-D-mannosamine 6-phosphate: symbol C00686
- dTDP-4-dehydro-6-deoxy-alpha-D-glucose: symbol C00687
- trans-2,3-Dehydroacyl-[acyl-carrier protein]: symbol C00693
- 3alpha,7alpha,12alpha-Trihydroxy-5beta-cholanate: symbol C00695
- (5Z,13E)-(15S)-9alpha,15-Dihydroxy-11-oxoprosta-5,13-dienoate: symbol C00696
- Cl-: symbol C00698
- XTP: symbol C00700
- O2.-: symbol C00704
- dCDP: symbol C00705
- Iodide: symbol C00708
- (9Z)-Octadecenoic acid: symbol C00712
- Amylose: symbol C00718
- Betaine: symbol C00719
- Dextrin: symbol C00721
- Lipoate: symbol C00725
- Cortisol: symbol C00735
- D-Hexose: symbol C00738
- Oxytocin: symbol C00746
- Spermine: symbol C00750
- Squalene: symbol C00751
- Cellulose: symbol C00760
- Cortisone: symbol C00762
- D-Proline: symbol C00763
- Retinoate: symbol C00777
- Rhodopsin: symbol C00778
- 3-(2-Aminoethyl)-1H-indol-5-ol: symbol C00780
- Urocanate: symbol C00785
- tRNA(Tyr): symbol C00787
- L-Adrenaline: symbol C00788
- D-Arginine: symbol C00792
- D-Sorbitol: symbol C00794
- Formyl-CoA: symbol C00798
- L-Gulonate: symbol C00800
- Propynoate: symbol C00804
- 4-Coumarate: symbol C00811
- D-Glucarate: symbol C00818
- D-Glutamine: symbol C00819
- DNA adenine: symbol C00821
- Dopaquinone: symbol C00822
- Naphthalene: symbol C00829
- Pantetheine: symbol C00831
- Sphinganine: symbol C00836
- Vasopressin: symbol C00840
- dTDPglucose: symbol C00842
- 4-Pyridoxate: symbol C00847
- Aryl sulfate: symbol C00850
- Cob(I)alamin: symbol C00853
- Deamino-NAD+: symbol C00857
- Pantothenate: symbol C00864
- tRNA uridine: symbol C00868
- 4-Nitrophenol: symbol C00870
- Crotonoyl-CoA: symbol C00877
- Deoxycytidine: symbol C00881
- Dephospho-CoA: symbol C00882
- L-Alanyl-tRNA: symbol C00886
- Polyphosphate: symbol C00890
- Propenoyl-CoA: symbol C00894
- alpha-Maltose: symbol C00897
- 11-cis-Retinol: symbol C00899
- 2-Acetolactate: symbol C00900
- 5,6-Dihydrothymine: symbol C00906
- Leukotriene A4: symbol C00909
- Dihydropteroate: symbol C00921
- Ferricytochrome: symbol C00923
- Ferrocytochrome: symbol C00924
- Porphobilinogen: symbol C00931
- alpha-D-Mannose: symbol C00936
- (R)-Lactaldehyde: symbol C00937
- 2-Oxoglutaramate: symbol C00940
- 3',5'-Cyclic GMP: symbol C00942
- 3-Dehydroquinate: symbol C00944
- Estradiol-17beta: symbol C00951
- Indole-3-acetate: symbol C00954
- L-2-Aminoadipate: symbol C00956
- Mercaptopyruvate: symbol C00957
- Plasmenylcholine: symbol C00958
- Prostaglandin B1: symbol C00959
- beta-D-Galactose: symbol C00962
- (-)-trans-Carveol: symbol C00964
- N-Acetylserotonin: symbol C00978
- alpha-D-Galactose: symbol C00984
- 1,3-Diaminopropane: symbol C00986
- 2-Phosphoglycolate: symbol C00988
- 4-Hydroxybutanoic acid: symbol C00989
- Aquacob(III)alamin: symbol C00992
- Ferricytochrome b5: symbol C00996
- Ferrocytochrome b5: symbol C00999
- Myosin light chain: symbol C01003
- O-Phospho-L-serine: symbol C01005
- Reduced riboflavin: symbol C01007
- 3-Hydroxypropanoate: symbol C01013
- 6-Deoxy-L-galactose: symbol C01019
- Hydroxymethylbilane: symbol C01024
- Lipid hydroperoxide: symbol C01025
- N,N-Dimethylglycine: symbol C01026
- N8-Acetylspermidine: symbol C01029
- S-Formylglutathione: symbol C01031
- 2-Methylbutanoyl-CoA: symbol C01033
- 3-Oxo-delta5-steroid: symbol C01034
- 4-Guanidinobutanoate: symbol C01035
- 4-Maleylacetoacetate: symbol C01036
- Monodehydroascorbate: symbol C01041
- N-Acetyl-L-aspartate: symbol C01042
- N-Formyl-L-aspartate: symbol C01044
- N-Formyl-L-glutamate: symbol C01045
- Uroporphyrinogen III: symbol C01051
- (S)-2,3-Epoxysqualene: symbol C01054
- 3,5-Diiodo-L-tyrosine: symbol C01060
- 4-Fumarylacetoacetate: symbol C01061
- Protoporphyrinogen IX: symbol C01079
- Thiamin monophosphate: symbol C01081
- alpha,alpha-Trehalose: symbol C01083
- (R)-3-Hydroxybutanoate: symbol C01089
- D-Fructose 1-phosphate: symbol C01094
- Sorbitol 6-phosphate: symbol C01096
- D-Tagatose 6-phosphate: symbol C01097
- L-Ribulose 5-phosphate: symbol C01101
- Orotidine 5'-phosphate: symbol C01103
- (R)-5-Phosphomevalonate: symbol C01107
- 5-Amino-2-oxopentanoic acid: symbol C01110
- Nucleoside 5'-phosphate: symbol C01117
- Sphinganine 1-phosphate: symbol C01120
- 18-Hydroxycorticosterone: symbol C01124
- N-Acetyl-D-galactosamine: symbol C01132
- Pantetheine 4'-phosphate: symbol C01134
- S-Acetyldihydrolipoamide: symbol C01136
- S-Adenosylmethioninamine: symbol C01137
- beta-Adrenergic receptor: symbol C01141
- (R)-5-Diphosphomevalonate: symbol C01143
- (S)-3-Hydroxybutanoyl-CoA: symbol C01144
- 2-Hydroxy-3-oxopropanoate: symbol C01146
- 4-Trimethylammoniobutanal: symbol C01149
- trans-4-Hydroxy-L-proline: symbol C01157
- 2,3-Bisphospho-D-glycerate: symbol C01159
- 3,4-Dihydroxyphenylacetate: symbol C01161
- Cholesta-5,7-dien-3beta-ol: symbol C01164
- L-Glutamate 5-semialdehyde: symbol C01165
- Protein tyrosine phosphate: symbol C01167
- Pseudouridine 5'-phosphate: symbol C01168
- S-Succinyldihydrolipoamide: symbol C01169
- UDP-N-acetyl-D-mannosamine: symbol C01170
- alpha-D-Hexose 1-phosphate: symbol C01171
- beta-D-Glucose 6-phosphate: symbol C01172
- 17alpha-Hydroxyprogesterone: symbol C01176
- 1L-myo-Inositol 1-phosphate: symbol C01177
- 3-(4-Hydroxyphenyl)pyruvate: symbol C01179
- 4-Methylthio-2-oxobutanoic acid: symbol C01180
- 4-Trimethylammoniobutanoate: symbol C01181
- N,N-Dimethylaniline N-oxide: symbol C01183
- Nicotinate D-ribonucleotide: symbol C01185
- 3-Hydroxy-2-methylpropanoate: symbol C01188
- 5alpha-Cholest-7-en-3beta-ol: symbol C01189
- Glucosylceramide: symbol C01190
- 1-Phosphatidyl-D-myo-inositol: symbol C01194
- 3,4-Dihydroxy-trans-cinnamate: symbol C01197
- N-Acylneuraminate 9-phosphate: symbol C01200
- N(omega)-(ADP-D-ribosyl)-L-arginine: symbol C01201
- Oleoyl-[acyl-carrier protein]: symbol C01203
- myo-Inositol hexakisphosphate: symbol C01204
- (R)-3-Amino-2-methylpropanoate: symbol C01205
- Malonyl-[acyl-carrier protein]: symbol C01209
- Procollagen 5-hydroxy-L-lysine: symbol C01211
- (R)-2-Methyl-3-oxopropanoyl-CoA: symbol C01213
- 6-Phospho-2-dehydro-D-gluconate: symbol C01218
- 1D-myo-Inositol 1,4-bisphosphate: symbol C01220
- GDP-4-dehydro-6-deoxy-D-mannose: symbol C01222
- sn-glycero-3-Phospho-1-inositol: symbol C01225
- 3beta-Hydroxyandrost-5-en-17-one: symbol C01227
- Guanosine 3',5'-bis(diphosphate): symbol C01228
- sn-glycero-3-Phosphoethanolamine: symbol C01233
- 1-alpha-D-Galactosyl-myo-inositol: symbol C01235
- D-Glucono-1,5-lactone 6-phosphate: symbol C01236
- N-Acetyl-beta-D-glucosaminylamine: symbol C01239
- 2',3'-Cyclic nucleotide: symbol C01240
- Phosphatidyl-N-methylethanolamine: symbol C01241
- S-Aminomethyldihydrolipoylprotein: symbol C01242
- 1D-myo-Inositol 1,3,4-trisphosphate: symbol C01243
- D-myo-Inositol 1,4,5-trisphosphate: symbol C01245
- Dolichyl beta-D-glucosyl phosphate: symbol C01246
- 4-(2-Aminophenyl)-2,4-dioxobutanoate: symbol C01252
- [Pyruvate dehydrogenase (lipoamide)]: symbol C01256
- 3-Hydroxy-N6,N6,N6-trimethyl-L-lysine: symbol C01259
- P1,P4-Bis(5'-adenosyl) tetraphosphate: symbol C01260
- P1,P4-Bis(5'-guanosyl) tetraphosphate: symbol C01261
- 1-Alkyl-2-acetyl-sn-glycero-3-phosphate: symbol C01264
- (3R)-3-Hydroxyacyl-[acyl-carrier protein]: symbol C01271
- 1D-myo-Inositol 1,3,4,5-tetrakisphosphate: symbol C01272
- 1-Phosphatidyl-1D-myo-inositol 4-phosphate: symbol C01277
- 1D-myo-Inositol 1,3,4,5,6-pentakisphosphate: symbol C01284
- N-Acetyl-D-glucosaminylphosphatidylinositol: symbol C01288
- beta-D-Galactosyl-1,4-beta-D-glucosylceramide: symbol C01290
- 3-(4-Methylpent-3-en-1-yl)-pent-2-enedioyl-CoA: symbol C01291
- [Pyruvate dehydrogenase (lipoamide)] phosphate: symbol C01293
- N-Acetyl-beta-D-glucosaminyl-1,3-N-acetyl-D-galactosaminyl-R: symbol C01306
- [3-Methyl-2-oxobutanoate dehydrogenase (lipoamide)] phosphate: symbol C01308
- Prostaglandin I2: symbol C01312
- HX: symbol C01318
- RX: symbol C01322
- Hydrogen cyanide: symbol C01326
- HCl: symbol C01327
- HO-: symbol C01328
- ROH: symbol C01335
- RSH: symbol C01336
- NH4+: symbol C01342
- dIDP: symbol C01344
- dITP: symbol C01345
- dUDP: symbol C01346
- FADH2: symbol C01352
- Lipid: symbol C01356
- 3'-UMP: symbol C01368
- Iodine: symbol C01382
- alpha-Tubulin: symbol C01392
- Cocaine: symbol C01416
- Cyanate: symbol C01417
- Cys-Gly: symbol C01419
- Histone: symbol C01429
- Queuine: symbol C01449
- R-CO-R': symbol C01450
- L-Iditol: symbol C01507
- Selenide: symbol C01528
- Octadecanoic acid: symbol C01530
- Allantoin: symbol C01551
- Calcidiol: symbol C01561
- Galactose: symbol C01582
- Hippurate: symbol C01586
- Linoleate: symbol C01595
- Melatonin: symbol C01598
- Nonanoic acid: symbol C01601
- Phytanate: symbol C01607
- Protamine: symbol C01609
- R-CHOH-R': symbol C01612
- Stachyose: symbol C01613
- Threonate: symbol C01620
- Vitamin K: symbol C01628
- tRNA(Ala): symbol C01635
- tRNA(Arg): symbol C01636
- tRNA(Asn): symbol C01637
- tRNA(Asp): symbol C01638
- tRNA(Cys): symbol C01639
- tRNA(Gln): symbol C01640
- tRNA(Glu): symbol C01641
- tRNA(Gly): symbol C01642
- tRNA(His): symbol C01643
- tRNA(Ile): symbol C01644
- tRNA(Leu): symbol C01645
- tRNA(Lys): symbol C01646
- tRNA(Met): symbol C01647
- tRNA(Phe): symbol C01648
- tRNA(Pro): symbol C01649
- tRNA(Ser): symbol C01650
- tRNA(Thr): symbol C01651
- tRNA(Trp): symbol C01652
- tRNA(Val): symbol C01653
- Acrylamide: symbol C01659
- Alkylamine: symbol C01664
- Cadaverine: symbol C01672
- Calcitriol: symbol C01673
- Chitobiose: symbol C01674
- Cysteamine: symbol C01678
- L-Dopachrome: symbol C01693
- Ferredoxin: symbol C01695
- Galactitol: symbol C01697
- Glycogenin: symbol C01702
- Hemoglobin: symbol C01708
- 4-Hydroxy-2-quinolinecarboxylic acid: symbol C01717
- Lanosterol: symbol C01724
- Psychosine: symbol C01747
- Thiocyanate: symbol C01755
- Thiopurine: symbol C01756
- Xanthosine: symbol C01762
- Acylcholine: symbol C01777
- Aldosterone: symbol C01780
- Chlordecone: symbol C01792
- Choloyl-CoA: symbol C01794
- D-Glucoside: symbol C01798
- Deoxyribose: symbol C01801
- Desmosterol: symbol C01802
- Homocystine: symbol C01817
- O-(4-Hydroxy-3,5-diidophenyl)-3,5-diiodo-L-tyrosine: symbol C01829
- Lauroyl-CoA: symbol C01832
- Maltotriose: symbol C01835
- Neurotensin: symbol C01836
- Reduced FMN: symbol C01847
- 5-Oxoproline: symbol C01879
- Acylglycerol: symbol C01885
- Aminoacetone: symbol C01888
- Glycocholate: symbol C01921
- L-Lysyl-tRNA: symbol C01931
- Maltohexaose: symbol C01936
- Obtusifoliol: symbol C01943
- Octanoyl-CoA: symbol C01944
- Pregnenolone: symbol C01953
- Steryl ester: symbol C01958
- Thiocysteine: symbol C01962
- m7G(5')pppAm: symbol C01972
- tRNA guanine: symbol C01977
- tRNA queuine: symbol C01978
- Acetylcholine: symbol C01996
- Acetylhistone: symbol C01997
- Alkyl sulfate: symbol C02000
- G(5')pppR-RNA: symbol C02031
- Glycylpeptide: symbol C02038
- Eicosanoyl-CoA: symbol C02041
- L-Leucyl-tRNA: symbol C02047
- Linoleoyl-CoA: symbol C02050
- Lipoylprotein: symbol C02051
- Maltotetraose: symbol C02052
- N-Acylglycine: symbol C02055
- Phytanoyl-CoA: symbol C02060
- Retinyl ester: symbol C02075
- beta-Carotene: symbol C02094
- dTDPgalactose: symbol C02097
- (5')ppPur-mRNA: symbol C02100
- 11-cis-Retinal: symbol C02110
- 2-Acylglycerol: symbol C02112
- 5'-Phospho-DNA: symbol C02128
- Corticosterone: symbol C02140
- Dihydrolipoate: symbol C02147
- L-Arginyl-tRNA(Arg): symbol C02163
- Leukotriene B4: symbol C02165
- Leukotriene C4: symbol C02166
- Methylmalonate: symbol C02170
- Protein lysine: symbol C02188
- Protein serine: symbol C02189
- Protoporphyrin: symbol C02191
- Thromboxane A2: symbol C02198
- 2-Aminoacrylate: symbol C02218
- 3-Aminopropanal: symbol C02229
- 3-Oxoadipyl-CoA: symbol C02232
- 5-Oxo-L-proline: symbol C02238
- Apocytochrome c: symbol C02248
- Arachidonyl-CoA: symbol C02249
- Glutaminyl-tRNA: symbol C02282
- L-Cystathionine: symbol C02291
- Peptidylglycine: symbol C02303
- Phosphocreatine: symbol C02305
- Phosphorylase a: symbol C02307
- Phosphorylase b: symbol C02308
- R-S-Glutathione: symbol C02320
- Sinapyl alcohol: symbol C02325
- beta-D-Fructose: symbol C02336
- m7G(5')pppR-RNA: symbol C02339
- 2',3'-Cyclic UMP: symbol C02355
- (S)-2-Aminobutanoate: symbol C02356
- 4-Methylpentanal: symbol C02373
- 5'-Dephospho-DNA: symbol C02374
- Fatty acid anion: symbol C02403
- Formylkynurenine: symbol C02406
- G(5')pppPur-mRNA: symbol C02407
- Glycyl-tRNA(Gly): symbol C02412
- Histone-L-lysine: symbol C02415
- L-Methionyl-tRNA: symbol C02430
- N-Desulfoheparin: symbol C02440
- N-Methyltyramine: symbol C02442
- Perillyl alcohol: symbol C02452
- Phosphorhodopsin: symbol C02456
- Triiodothyronine: symbol C02465
- Uroporphyrin III: symbol C02469
- Xanthurenic acid: symbol C02470
- alpha-D-Fucoside: symbol C02472
- alpha-Tocopherol: symbol C02477
- 2-Phenylacetamide: symbol C02505
- 3-Cyano-L-alanine: symbol C02512
- 3-Iodo-L-tyrosine: symbol C02515
- Chenodeoxycholate: symbol C02528
- Cholesterol ester: symbol C02530
- Estrone 3-sulfate: symbol C02538
- L-Seryl-tRNA(Ser): symbol C02553
- L-Valyl-tRNA(Val): symbol C02554
- Methylmalonyl-CoA: symbol C02557
- N-Acetylarylamine: symbol C02558
- N1-Acetylspermine: symbol C02567
- O-Acetylcarnitine: symbol C02571
- Perillyl aldehyde: symbol C02576
- Protein glutamine: symbol C02583
- Taurolithocholate: symbol C02592
- Tetradecanoyl-CoA: symbol C02593
- 1,4-Naphthoquinone: symbol C02617
- 2-Hydroxyglutarate: symbol C02630
- 3-Dehydroshikimate: symbol C02637
- 3-Ureidopropionate: symbol C02642
- 4-Coumaryl alcohol: symbol C02646
- D-Glucuronolactone: symbol C02670
- Dodecanoic acid: symbol C02679
- Galactosylceramide: symbol C02686
- Glucosylglycogenin: symbol C02687
- Indole-3-acetamide: symbol C02693
- L-Formylkynurenine: symbol C02700
- L-Prolyl-tRNA(Pro): symbol C02702
- N-Acetylmethionine: symbol C02712
- N-Acetylputrescine: symbol C02714
- N-Methylputrescine: symbol C02723
- N6-Acetyl-L-lysine: symbol C02727
- O-Phosphoprotamine: symbol C02729
- Phosphatidylserine: symbol C02737
- Phosphoribosyl-ATP: symbol C02739
- Protein cysteine: symbol C02743
- Psychosine sulfate: symbol C02744
- enol-Phenylpyruvate: symbol C02763
- tRNA pseudouridine: symbol C02764
- 5-Oxoprolyl-peptide: symbol C02805
- Chlordecone alcohol: symbol C02817
- Cyanocob(III)alamin: symbol C02823
- Heparin-glucosamine: symbol C02834
- Imidazole-4-acetate: symbol C02835
- L-Octanoylcarnitine: symbol C02838
- L-Tyrosyl-tRNA(Tyr): symbol C02839
- N,N-Dimethylaniline: symbol C02846
- N-Acyl-L-amino acid: symbol C02850
- O-D-Mannosylprotein: symbol C02863
- Peptide L-aspartate: symbol C02871
- RS-CH2-CH(NH3+)COO-: symbol C02882
- 1-Methylnicotinamide: symbol C02918
- 3-Dehydrosphinganine: symbol C02934
- 3-Methylbutanoyl-CoA: symbol C02939
- 3-cis-Dodecenoyl-CoA: symbol C02944
- 4-Acetamidobutanoate: symbol C02946
- Ceramide 1-phosphate: symbol C02960
- D-Hexose 6-phosphate: symbol C02965
- DNA 5-methylcytosine: symbol C02967